RHEA:36631: D-ribulose 1,5-bisphosphate + O2 = 2-phosphoglycolate + (2R)-3-phosphoglycerate + 2 H(+) (part 3 of 3)

Left side:
- D-ribulose 1,5-bisphosphate [D-ribulose 1,5-bisphosphate(4−)]: CHEBI:57870; formula C5H8O11P2, charge -4; SMILES O=C(COP(=O)([O-])[O-])[C@H](O)[C@H](O)COP(=O)([O-])[O-]
- O2 [dioxygen]: CHEBI:15379; formula O2, charge 0; SMILES O=O
Right side:
- 2-phosphoglycolate [2-phosphonatoglycolate(3−)]: CHEBI:58033; formula C2H2O6P, charge -3; SMILES O=C([O-])COP(=O)([O-])[O-]
- (2R)-3-phosphoglycerate [3-phosphonato-D-glycerate(3−)]: CHEBI:58272; formula C3H4O7P, charge -3; SMILES O=C([O-])[C@H](O)COP(=O)([O-])[O-]
- 2 x H(+) [hydron]: CHEBI:15378; formula H, charge 1; SMILES [H+]
Reaction SMILES (left to right): O=C(COP(=O)([O-])[O-])[C@H](O)[C@H](O)COP(=O)([O-])[O-].O=O>>O=C([O-])COP(=O)([O-])[O-].O=C([O-])[C@H](O)COP(=O)([O-])[O-].[H+].[H+]
Status: approved, chemically balanced.
Cross-references: MetaCyc RXN-961; KEGG R03140

- Oenothera parviflora (Small-flowered evening primrose) (Oenothera cruciata): rbcL, Ribulose bisphosphate carboxylase large chain (B0Z5B1; by sequence model)
- Olimarabidopsis pumila (Dwarf rocket) (Arabidopsis griffithiana): rbcL, Ribulose bisphosphate carboxylase large chain (A4QJU1; by sequence model)
- Olisthodiscus luteus (Marine phytoflagellate): rbcL, Ribulose bisphosphate carboxylase large chain (P14959; by sequence model)
- Oltmannsiellopsis viridis (Marine flagellate) (Oltmannsiella viridis): rbcL, Ribulose bisphosphate carboxylase large chain (Q20EX7; by sequence model)
- Onoclea sensibilis (Sensitive fern): rbcL, Ribulose bisphosphate carboxylase large chain (P48710; by sequence model)
- Onychium japonicum (Japanese claw fern) (Carrot fern): rbcL, Ribulose bisphosphate carboxylase large chain (Q36610)
- Oryza nivara (Indian wild rice) (Oryza sativa f. spontanea): rbcL, Ribulose bisphosphate carboxylase large chain (Q6ENG6; by sequence model)
- Oryza sativa (Rice): rbcL, Ribulose bisphosphate carboxylase large chain (P0C510)
- Oryza sativa subsp. indica (Rice): rbcL, Ribulose bisphosphate carboxylase large chain (P0C511)
- Oryza sativa subsp. japonica (Rice): rbcL, Ribulose bisphosphate carboxylase large chain (P0C512)
- Osmundastrum cinnamomeum (Cinnamon fern) (Osmunda cinnamomea): rbcL, Ribulose bisphosphate carboxylase large chain (P33536; by sequence model)
- Ostreococcus tauri (Marine green alga): rbcL, Ribulose bisphosphate carboxylase large chain (Q0P3J3; by sequence model)
- Ostrya virginiana (American hophornbeam) (Carpinus virginiana): rbcL, Ribulose bisphosphate carboxylase large chain (Q06025; by sequence model)
- Oxalis dillenii (Gray-green wood sorrel): rbcL, Ribulose bisphosphate carboxylase large chain (P28436; by sequence model)
- Pachira aquatica (Guiana chestnut): rbcL, Ribulose bisphosphate carboxylase large chain (Q9XQJ6; by sequence model)
- Panax ginseng (Korean ginseng): rbcL, Ribulose bisphosphate carboxylase large chain (Q68RZ8; by sequence model)
- Pandorea jasminoides (Bower vine): rbcL, Ribulose bisphosphate carboxylase large chain (O98668; by sequence model)
- Paraburkholderia phymatum (strain DSM 17167 / CIP 108236 / LMG 21445 / STM815) (Burkholderia phymatum): cbbL, Ribulose bisphosphate carboxylase large chain (B2JX50; by sequence model)
- Paraburkholderia xenovorans (strain LB400): cbbL, Ribulose bisphosphate carboxylase large chain (Q13QV1; by sequence model)
- Paracoccus denitrificans (strain Pd 1222): cbbL, Ribulose bisphosphate carboxylase large chain (A1B2Q2; by sequence model)
- Paramagnetospirillum magneticum (strain ATCC 700264 / AMB-1) (Magnetospirillum magneticum): cbbM, Ribulose bisphosphate carboxylase (Q2W3S5; by sequence model)
- Paramagnetospirillum magnetotacticum (Aquaspirillum magnetotacticum): cbbM, Ribulose bisphosphate carboxylase (Q8RTI2; by sequence model)
- Parasynechococcus marenigrum (strain WH8102): cbbL, Ribulose bisphosphate carboxylase large chain (Q7U5I8; by sequence model)
- Parnassia fimbriata (Fringed grass-of-Parnassus): rbcL, Ribulose bisphosphate carboxylase large chain (P28437; by sequence model)
- Passiflora quadrangularis (Grenadine) (Giant granadilla): rbcL, Ribulose bisphosphate carboxylase large chain (P28438; by sequence model)
- Paulinella chromatophora (Freshwater filose amoeba): rbcL, Ribulose bisphosphate carboxylase large chain (A5CKB9; by sequence model)
- Pelargonium grandiflorum (Geranium) (Geranium grandiflorum): rbcL, Ribulose bisphosphate carboxylase large chain (P28417; by sequence model)
- Pelargonium hortorum (Common geranium) (Pelargonium inquinans x Pelargonium zonale): rbcL-A, Ribulose bisphosphate carboxylase large chain (P28439; by sequence model)
- Pellaea andromedifolia (Coffee fern) (Pteris andromedifolia): rbcL, Ribulose bisphosphate carboxylase large chain (Q32770; by sequence model)
- Pellaea rotundifolia (Button fern) (Pteris rotundifolia): rbcL, Ribulose bisphosphate carboxylase large chain (Q32890; by sequence model)
- Persea americana (Avocado): rbcL, Ribulose bisphosphate carboxylase large chain (P30830; by sequence model)
- Persicaria senticosa (Knotweed) (Polygonum senticosum): rbcL, Ribulose bisphosphate carboxylase large chain (O04435; by sequence model)
- Petunia hybrida (Petunia): rbcL, Ribulose bisphosphate carboxylase large chain (P04992)
- Phaeodactylum tricornutum (strain CCAP 1055/1): rbcL, Ribulose bisphosphate carboxylase large chain (Q9TK52; by sequence model)
- Phalaenopsis aphrodite subsp. formosana (Moth orchid): rbcL, Ribulose bisphosphate carboxylase large chain (Q3BAN4; by sequence model)
- Phaseolus vulgaris (Kidney bean) (French bean): rbcL, Ribulose bisphosphate carboxylase large chain (A4GG89; by sequence model)
- Phelline comosa: rbcL, Ribulose bisphosphate carboxylase large chain (P31197; by sequence model)
- Phoenix reclinata (Senegal date palm) (Phoenix senegalensis): rbcL, Ribulose bisphosphate carboxylase large chain (P28262; by sequence model)
- Phuopsis stylosa (Caucasian crosswort) (Crucianella stylosa): rbcL, Ribulose bisphosphate carboxylase large chain (Q32908; by sequence model)
- Physcomitrium patens (Spreading-leaved earth moss) (Physcomitrella patens): rbcL, Ribulose bisphosphate carboxylase large chain (P34915; by sequence model)
- Phytolacca americana (American pokeweed) (Phytolacca decandra): rbcL, Ribulose bisphosphate carboxylase large chain (P25833; by sequence model)
- Picea abies (Norway spruce) (Picea excelsa): rbcL, Ribulose bisphosphate carboxylase large chain (P48711; by sequence model)
- Picea pungens (Colorado spruce) (Picea parryana): rbcL, Ribulose bisphosphate carboxylase large chain (P24674; by sequence model)
- Picea sitchensis (Sitka spruce) (Pinus sitchensis): rbcL, Ribulose bisphosphate carboxylase large chain (P26961; by sequence model)
- Picosynechococcus sp. (strain ATCC 27264 / PCC 7002 / PR-6) (Agmenellum quadruplicatum): cbbL, Ribulose bisphosphate carboxylase large chain (Q44176; by sequence model)
- Pinguicula caerulea (Blueflower butterwort): rbcL, Ribulose bisphosphate carboxylase large chain (P28440; by sequence model)
- Pinus balfouriana (Foxtail pine): rbcL, Ribulose bisphosphate carboxylase large chain (P26962; by sequence model)
- Pinus edulis (Pinyon pine) (Pinus cembroides var. edulis): rbcL, Ribulose bisphosphate carboxylase large chain (P24675; by sequence model)
- Pinus koraiensis (Korean pine): rbcL, Ribulose bisphosphate carboxylase large chain (Q7GUD0; by sequence model)
- Pinus krempfii (Krempf's pine): rbcL, Ribulose bisphosphate carboxylase large chain (P26963; by sequence model)
- Pinus longaeva (Great Basin bristlecone pine) (Pinus aristata var. longaeva): rbcL, Ribulose bisphosphate carboxylase large chain (P24677; by sequence model)
- Pinus pinaster (Maritime pine): rbcL, Ribulose bisphosphate carboxylase large chain (P81080)
- Pinus pinea (Italian stone pine): rbcL, Ribulose bisphosphate carboxylase large chain (P24678; by sequence model)
- Pinus radiata (Monterey pine) (Pinus insignis): rbcL, Ribulose bisphosphate carboxylase large chain (P24679; by sequence model)
- Pinus thunbergii (Japanese black pine) (Pinus thunbergiana): rbcL, Ribulose bisphosphate carboxylase large chain (P41621; by sequence model)
- Pinus virginiana (Virginia pine): rbcL, Ribulose bisphosphate carboxylase large chain (Q8WKC9; by sequence model)
- Pinus wallichiana (Himalayan white pine) (Pinus griffithii): rbcL, Ribulose bisphosphate carboxylase large chain (P24676; by sequence model)
- Piper cenocladum (Ant piper): rbcL, Ribulose bisphosphate carboxylase large chain (Q06GQ2; by sequence model)
- Pisum sativum (Garden pea) (Lathyrus oleraceus): rbcL, Ribulose bisphosphate carboxylase large chain (P04717; curator inference; PMID:23295478, PMID:26197050)
- Platanus occidentalis (Sycamore) (American plane tree): rbcL, Ribulose bisphosphate carboxylase large chain (P28441; by sequence model)
- Platytheca verticillata: rbcL, Ribulose bisphosphate carboxylase large chain (P28442; by sequence model)
- Pleurastrum terricola (Filamentous green alga) (Leptosira terrestris): rbcL, Ribulose bisphosphate carboxylase large chain (A6YG96; by sequence model)
- Plumbago auriculata (Cape leadwort): rbcL, Ribulose bisphosphate carboxylase large chain (Q43036; by sequence model)
- Polaromonas naphthalenivorans (strain CJ2): cbbM, Ribulose bisphosphate carboxylase (A1VNQ9; by sequence model)
- Polemonium reptans (Greek valerian) (Jacob's ladder): rbcL, Ribulose bisphosphate carboxylase large chain (Q05992; by sequence model)
- Poliothyrsis sinensis (Chinese pearlbloom tree): rbcL, Ribulose bisphosphate carboxylase large chain (Q9GHP8; by sequence model)
- Polystichum munitum (Western sword-fern) (Aspidium munitum): rbcL, Ribulose bisphosphate carboxylase large chain (P48712; by sequence model)
- Populus alba (White poplar): rbcL, Ribulose bisphosphate carboxylase large chain (Q14FE9; by sequence model)
- Populus tremuloides (Quaking aspen): rbcL, Ribulose bisphosphate carboxylase large chain (P48713; by sequence model)
- Populus trichocarpa (Western balsam poplar) (Populus balsamifera subsp. trichocarpa): rbcL, Ribulose bisphosphate carboxylase large chain (A4GYR8; by sequence model)
- Porphyra purpurea (Red seaweed) (Ulva purpurea): rbcL, Ribulose bisphosphate carboxylase large chain (P51226; by sequence model)
- Porphyra umbilicalis (Purple laver) (Red alga): rbcL, Ribulose bisphosphate carboxylase large chain (Q760R7)
- Porphyridium aerugineum (Red microalga): rbcL, Ribulose bisphosphate carboxylase large chain (Q09119; by sequence model)
- Proboscidea louisianica (Louisiana Devil's-claw) (Martynia louisianica): rbcL, Ribulose bisphosphate carboxylase large chain (P28444; by sequence model)
- Prochlorococcus marinus (strain AS9601): cbbL, Ribulose bisphosphate carboxylase large chain (A2BQ31; by sequence model)
- Prochlorococcus marinus (strain MIT 9211): cbbL, Ribulose bisphosphate carboxylase large chain (A9BEH3; by sequence model)
- Prochlorococcus marinus (strain MIT 9215): cbbL, Ribulose bisphosphate carboxylase large chain (A8G3R5; by sequence model)
- Prochlorococcus marinus (strain MIT 9301): cbbL, Ribulose bisphosphate carboxylase large chain (A3PBS4; by sequence model)
- Prochlorococcus marinus (strain MIT 9303): cbbL, Ribulose bisphosphate carboxylase large chain (A2C7U9; by sequence model)
- Prochlorococcus marinus (strain MIT 9312): cbbL, Ribulose bisphosphate carboxylase large chain (Q31BY4; by sequence model)
- Prochlorococcus marinus (strain MIT 9313): cbbL, Ribulose bisphosphate carboxylase large chain (Q7V6F8; by sequence model)
- Prochlorococcus marinus (strain MIT 9515): cbbL, Ribulose bisphosphate carboxylase large chain (A2BVL2; by sequence model)
- Prochlorococcus marinus (strain NATL1A): cbbL, Ribulose bisphosphate carboxylase large chain (A2C106; by sequence model)
- Prochlorococcus marinus (strain NATL2A): cbbL, Ribulose bisphosphate carboxylase large chain (Q46GN1; by sequence model)
- Prochlorococcus marinus (strain SARG / CCMP1375 / SS120): cbbL, Ribulose bisphosphate carboxylase large chain (Q7VD33; by sequence model)
- Prochlorococcus marinus subsp. pastoris (strain CCMP1986 / NIES-2087 / MED4): cbbL, Ribulose bisphosphate carboxylase large chain (Q7V2D0; by sequence model)
- Prochlorothrix hollandica: cbbL, Ribulose bisphosphate carboxylase large chain (P27568; by sequence model)
- Prorocentrum minimum (Dinoflagellate) (Exuviaella minima): rbcL, Ribulose bisphosphate carboxylase (Q6Y9H0)
- Prunus domestica (Garden plum): rbcL, Ribulose bisphosphate carboxylase large chain (P28445; by sequence model)
- Pseudolarix amabilis (Golden larch) (Pseudolarix kaempferi): rbcL, Ribulose bisphosphate carboxylase large chain (P24681; by sequence model)
- Pseudonocardia dioxanivorans (strain ATCC 55486 / DSM 44775 / JCM 13855 / CB1190): cbbL, Ribulose bisphosphate carboxylase large chain (F4CQ77; by sequence model)
- Pseudotsuga menziesii (Douglas-fir) (Abies menziesii): rbcL, Ribulose bisphosphate carboxylase large chain (P69571; by sequence model)
- Psilotum nudum (Whisk fern) (Lycopodium nudum): rbcL, Ribulose bisphosphate carboxylase large chain (P48714; by sequence model)
- Pteris vittata (Chinese ladder brake): rbcL, Ribulose bisphosphate carboxylase large chain (Q33015; by sequence model)
- Ptychomitrium gardneri (Gardner's ptychomitrium moss): rbcL, Ribulose bisphosphate carboxylase large chain (O98360; by sequence model)
- Pylaiella littoralis (Seaweed) (Conferva littoralis): rbcL, Ribulose bisphosphate carboxylase large chain (P23651; by sequence model)
- Pyrococcus abyssi (strain GE5 / Orsay): rbcL, Ribulose bisphosphate carboxylase (Q9UZD7; by sequence model)
- Pyrococcus furiosus (strain ATCC 43587 / DSM 3638 / JCM 8422 / Vc1): rbcL, Ribulose bisphosphate carboxylase (Q8U1P9; by sequence model)
- Pyrococcus horikoshii (strain ATCC 700860 / DSM 12428 / JCM 9974 / NBRC 100139 / OT-3): rbcL, Ribulose bisphosphate carboxylase (O58677; by sequence model)
- Pyropia dentata (Red alga) (Neoporphyra dentata): rbcL, Ribulose bisphosphate carboxylase large chain (Q760S7)
- Pyropia haitanensis (Red seaweed) (Porphyra haitanensis): rbcL, Ribulose bisphosphate carboxylase large chain (Q760R5)
- Pyropia katadae (Red alga) (Porphyra katadae): rbcL, Ribulose bisphosphate carboxylase large chain (Q760R9)
- Pyropia suborbiculata (Red alga): rbcL, Ribulose bisphosphate carboxylase large chain (P50255; by sequence model)
- Pyropia yezoensis (Susabi-nori) (Porphyra yezoensis): rbcL, Ribulose bisphosphate carboxylase large chain (Q760T5; by sequence model)
- Quercus rubra (Northern red oak) (Quercus borealis): rbcL, Ribulose bisphosphate carboxylase large chain (Q01874; by sequence model)
- Rhamnus cathartica (Common buckthorn): rbcL, Ribulose bisphosphate carboxylase large chain (P31198)
- Rhizobium meliloti (strain 1021) (Ensifer meliloti) (Sinorhizobium meliloti): cbbL, Ribulose bisphosphate carboxylase large chain (P58348; by sequence model)
- Rhodobacter capsulatus (Rhodopseudomonas capsulata): cbbM, Ribulose bisphosphate carboxylase (P50922)
- Rhodobacter capsulatus (strain ATCC BAA-309 / NBRC 16581 / SB1003): cbbM, Ribulose bisphosphate carboxylase (D5AUD5); cbbL, Ribulose bisphosphate carboxylase large chain (O32740; by sequence model)
- Rhododendron hippophaeoides (Rhododendron): rbcL, Ribulose bisphosphate carboxylase large chain (P28447; by sequence model)
- Rhodomonas salina (Pyrenomonas salina): rbcL, Ribulose bisphosphate carboxylase large chain (A6MVT9; by sequence model)
- Rhodopseudomonas palustris (strain ATCC BAA-98 / CGA009): cbbM, Ribulose bisphosphate carboxylase (Q6N0W9; by sequence model); cbbL, Ribulose bisphosphate carboxylase large chain (Q6N9J0; by sequence model)
- Rhodopseudomonas palustris (strain BisA53): cbbM, Ribulose bisphosphate carboxylase (Q07N61; by sequence model); cbbL, Ribulose bisphosphate carboxylase large chain (Q07RX1; by sequence model)
- Rhodopseudomonas palustris (strain BisB18): cbbM, Ribulose bisphosphate carboxylase (Q213J3; by sequence model); cbbL, Ribulose bisphosphate carboxylase large chain (Q219P7; by sequence model)
- Rhodopseudomonas palustris (strain BisB5): cbbL1, Ribulose bisphosphate carboxylase large chain 1 (Q37BZ5; by sequence model); cbbM, Ribulose bisphosphate carboxylase (Q37D32; by sequence model); cbbL2, Ribulose bisphosphate carboxylase large chain 2 (Q37G91; by sequence model)
- Rhodopseudomonas palustris (strain HaA2): cbbL, Ribulose bisphosphate carboxylase large chain (Q2IT03; by sequence model); cbbM, Ribulose bisphosphate carboxylase (Q2J1J9; by sequence model)
- Rhodopseudomonas palustris (strain TIE-1): cbbL, Ribulose bisphosphate carboxylase large chain (B3Q7E1; by sequence model); cbbM, Ribulose bisphosphate carboxylase (B3QB68; by sequence model)
- Rhodospirillum rubrum: cbbM, Ribulose bisphosphate carboxylase (P04718)
- Rhodospirillum rubrum (strain ATCC 11170 / ATH 1.1.1 / DSM 467 / LMG 4362 / NCIMB 8255 / S1): cbbM, Ribulose bisphosphate carboxylase (Q2RRP5; by sequence model)
- Ribes americanum (American black currant): rbcL, Ribulose bisphosphate carboxylase large chain (P31199)
- Rivina humilis (Rougeplant) (Rivina laevis): rbcL, Ribulose bisphosphate carboxylase large chain (P25834; by sequence model)
- Roridula gorgonias (South African fly bush): rbcL, Ribulose bisphosphate carboxylase large chain (P28448; by sequence model)
- Rosa damascena (Damask rose) (Rosa gallica x Rosa moschata): rbcL, Ribulose bisphosphate carboxylase large chain (P31200)
- Rubia tinctorum (Madder): rbcL, Ribulose bisphosphate carboxylase large chain (Q33050; by sequence model)
- Ruttya fruticosa (African azalea): rbcL, Ribulose bisphosphate carboxylase large chain (P28449; by sequence model)
- Saccharum hybrid (Sugarcane): rbcL, Ribulose bisphosphate carboxylase large chain (Q6L391; by sequence model)
- Saccharum officinarum (Sugarcane): rbcL, Ribulose bisphosphate carboxylase large chain (Q6ENV5; by sequence model)
- Salacia pallescens: rbcL, Ribulose bisphosphate carboxylase large chain (P31202; by sequence model)
- Salvadora persica (Toothbrush tree): rbcL, Ribulose bisphosphate carboxylase large chain (P31201; by sequence model)
- Salvia divinorum (Maria pastora) (Diviner's sage): rbcL, Ribulose bisphosphate carboxylase large chain (P36485; by sequence model)
- Sanguinaria canadensis (Bloodroot): rbcL, Ribulose bisphosphate carboxylase large chain (P28450; by sequence model)
- Sarracenia flava (Yellow pitcher plant): rbcL, Ribulose bisphosphate carboxylase large chain (P28451; by sequence model)
- Saururus cernuus (Lizard's tail): rbcL, Ribulose bisphosphate carboxylase large chain (P36486; by sequence model)
- Schlumbergera truncata (Thanksgiving cactus) (Epiphyllum truncatum): rbcL, Ribulose bisphosphate carboxylase large chain (P25835; by sequence model)
- Scutellaria bolanderi (Sierra skullcap): rbcL, Ribulose bisphosphate carboxylase large chain (P28453; by sequence model)
- Securidaca diversifolia (Easter flower) (Polygala diversifolia): rbcL, Ribulose bisphosphate carboxylase large chain (P28454; by sequence model)
- Sedum rubrotinctum (Jelly bean plant) (Stonecrop): rbcL, Ribulose bisphosphate carboxylase large chain (P28455; by sequence model)
- Senega cruciata (Cross-leaved milkwort) (Polygala cruciata): rbcL, Ribulose bisphosphate carboxylase large chain (P28443; by sequence model)
- Senna didymobotrya (Popcorn cassia) (Cassia didymobotrya): rbcL, Ribulose bisphosphate carboxylase large chain (P93880; by sequence model)
- Serenoa repens (Saw palmetto) (Brahea serrulata): rbcL, Ribulose bisphosphate carboxylase large chain (P25836; by sequence model)
- Sesamum indicum (Oriental sesame) (Sesamum orientale): rbcL, Ribulose bisphosphate carboxylase large chain (P36487; by sequence model)
- Sesbania sesban (Egyptian riverhemp) (Aeschynomene sesban): rbcL, Ribulose bisphosphate carboxylase large chain (O62943; by sequence model)
- Setaria italica (Foxtail millet) (Panicum italicum): rbcL, Ribulose bisphosphate carboxylase large chain (P56647; by sequence model)
- Sherardia arvensis (Blue field-madder): rbcL, Ribulose bisphosphate carboxylase large chain (Q33062; by sequence model)
- Silene gallica (Common catchfly) (Small-flowered catchfly): rbcL, Ribulose bisphosphate carboxylase large chain (P25837; by sequence model)
- Sinapis alba (White mustard) (Brassica hirta): rbcL, Ribulose bisphosphate carboxylase large chain (P48715; by sequence model)
- Sinorhizobium medicae (strain WSM419) (Ensifer medicae): cbbL, Ribulose bisphosphate carboxylase large chain (P56889; by sequence model)
- Solandra grandiflora (Chalice vine) (Swartzia grandiflora): rbcL, Ribulose bisphosphate carboxylase large chain (Q33101; by sequence model)
- Solanum bulbocastanum (Ornamental nightshade): rbcL, Ribulose bisphosphate carboxylase large chain (Q2MIH9; by sequence model)
- Solanum lycopersicum (Tomato) (Lycopersicon esculentum): rbcL, Ribulose bisphosphate carboxylase large chain (P27065)
- Solanum tuberosum (Potato): rbcL, Ribulose bisphosphate carboxylase large chain (P25079)
- Solemya velum gill symbiont: cbbL, Ribulose bisphosphate carboxylase large chain (Q673V5; by sequence model)
- Sorghum bicolor (Sorghum) (Sorghum vulgare): rbcL, Ribulose bisphosphate carboxylase large chain (A1E9T2; by sequence model)
- Spigelia marilandica (Woodland pinkroot) (Lonicera marilandica): rbcL, Ribulose bisphosphate carboxylase large chain (P36488)
- Spinacia oleracea (Spinach): rbcL, Ribulose bisphosphate carboxylase large chain (P00875; curator inference; PMID:14596800, PMID:17740342, PMID:2118958, PMID:26197050, PMID:8648644, PMID:8955130, PMID:9034362, PMID:9092835)
- Spirogyra maxima (Green alga): rbcL, Ribulose bisphosphate carboxylase large chain (P48716; by sequence model)
- Staurastrum punctulatum (Green alga) (Cosmoastrum punctulatum): rbcL, Ribulose bisphosphate carboxylase large chain (Q32RY7; by sequence model)
- Stegnosperma halimifolium: rbcL, Ribulose bisphosphate carboxylase large chain (P25838; by sequence model)
- Stellaria media (Common chickweed) (Alsine media): rbcL, Ribulose bisphosphate carboxylase large chain (P46820; by sequence model)
- Stigeoclonium helveticum (Green alga): rbcL, Ribulose bisphosphate carboxylase large chain (Q06SI3; by sequence model)
- Streptopus lanceolatus (Rose twisted stalk) (Streptopus roseus): rbcL, Ribulose bisphosphate carboxylase large chain (Q36800; by sequence model)
- Strychnos nux-vomica (Poison nut) (Strychnine tree): rbcL, Ribulose bisphosphate carboxylase large chain (P36489; by sequence model)
- Symbiodinium sp. (Dinoflagellate): rbcL, Ribulose bisphosphate carboxylase (Q41406)
- Symphoricarpos albus (Common snowberry) (Vaccinium album): rbcL, Ribulose bisphosphate carboxylase large chain (Q05993; by sequence model)
- Synechococcus elongatus (strain ATCC 33912 / PCC 7942 / FACHB-805) (Anacystis nidulans R2): cbbL, Ribulose bisphosphate carboxylase large chain (Q31NB3; by sequence model)
- Synechococcus sp: cbbL, Ribulose bisphosphate carboxylase large chain (Q02518; by sequence model)
- Synechococcus sp. (strain CC9311): cbbL, Ribulose bisphosphate carboxylase large chain (Q0I8Q2; by sequence model)
- Synechococcus sp. (strain CC9605): cbbL, Ribulose bisphosphate carboxylase large chain (Q3ALL1; by sequence model)
- Synechococcus sp. (strain CC9902): cbbL, Ribulose bisphosphate carboxylase large chain (Q3AWU1; by sequence model)
- Synechococcus sp. (strain JA-2-3B'a(2-13)) (Cyanobacteria bacterium Yellowstone B-Prime): cbbL, Ribulose bisphosphate carboxylase large chain (Q2JIP3; by sequence model)
- Synechococcus sp. (strain JA-3-3Ab) (Cyanobacteria bacterium Yellowstone A-Prime): cbbL, Ribulose bisphosphate carboxylase large chain (Q2JV67; by sequence model)
- Synechococcus sp. (strain RCC307): cbbL, Ribulose bisphosphate carboxylase large chain (A5GS63; by sequence model)
- Synechococcus sp. (strain WH7803): cbbL, Ribulose bisphosphate carboxylase large chain (P96486; by sequence model)
- Synechocystis sp. (strain ATCC 27184 / PCC 6803 / Kazusa): cbbL, Ribulose bisphosphate carboxylase large chain (P54205; by sequence model)
- Tabebuia heterophylla (White cedar) (Raputia heterophylla): rbcL, Ribulose bisphosphate carboxylase large chain (Q37282; by sequence model)
- Tamarindus indica (Tamarind): rbcL, Ribulose bisphosphate carboxylase large chain (P93869; by sequence model)
- Tasmannia insipida (Pepperbush) (Drimys insipida): rbcL, Ribulose bisphosphate carboxylase large chain (P28456; by sequence model)
- Taxodium distichum (Bald cypress) (Cupressus disticha): rbcL, Ribulose bisphosphate carboxylase large chain (Q9MVE5)
- Tecoma stans (Yellow bells) (Stenolobium stans): rbcL, Ribulose bisphosphate carboxylase large chain (O98671; by sequence model)
- Tetradesmus obliquus (Green alga) (Acutodesmus obliquus): rbcL, Ribulose bisphosphate carboxylase large chain (Q1KVV0; by sequence model)
- Thalassiosira nordenskioeldii (Marine diatom): rbcL, Ribulose bisphosphate carboxylase large chain (O98947; by sequence model)
- Thalassiosira pseudonana (Marine diatom) (Cyclotella nana): rbcL, Ribulose bisphosphate carboxylase large chain (A0T0N6; by sequence model)
- Thermococcus onnurineus (strain NA1): rbcL, Ribulose bisphosphate carboxylase (B6YXA9; by sequence model)
- Thermosynechococcus vestitus (strain NIES-2133 / IAM M-273 / BP-1): cbbL, Ribulose bisphosphate carboxylase large chain (Q8DIS5; by sequence model)
- Thespesia populnea (Portia tree) (Hibiscus populneus): rbcL, Ribulose bisphosphate carboxylase large chain (P28457; by sequence model)
- Thioalkalivibrio sulfidiphilus (strain HL-EbGR7): cbbL, Ribulose bisphosphate carboxylase large chain (B8GQP8; by sequence model)
- Thiobacillus denitrificans (strain ATCC 25259 / T1): cbbL, Ribulose bisphosphate carboxylase large chain (Q56259; by sequence model); cbbM, Ribulose bisphosphate carboxylase (Q60028)
- Thiomonas intermedia (strain K12) (Thiobacillus intermedius): cbbM, Ribulose bisphosphate carboxylase (O84917; by sequence model); cbbL, Ribulose bisphosphate carboxylase large chain (Q9ZHZ1; by sequence model)
- Trianthema portulacastrum (Desert horse-purslane): rbcL, Ribulose bisphosphate carboxylase large chain (P25839; by sequence model)
- Trichodesmium erythraeum (strain IMS101): cbbL, Ribulose bisphosphate carboxylase large chain (Q10WH6; by sequence model)
- Trichormus variabilis (strain ATCC 29413 / PCC 7937) (Anabaena variabilis): cbbL, Ribulose bisphosphate carboxylase large chain (Q3M674; by sequence model)
- Trieres chinensis (Marine centric diatom) (Odontella sinensis): rbcL, Ribulose bisphosphate carboxylase large chain (P49520; by sequence model)
- Triticum aestivum (Wheat): rbcL, Ribulose bisphosphate carboxylase large chain (P11383)
- Trochodendron aralioides (Wheel tree): rbcL, Ribulose bisphosphate carboxylase large chain (P28458; by sequence model)
- Tropaeolum majus (Common nasturtium) (Indian cress): rbcL, Ribulose bisphosphate carboxylase large chain (P48717; by sequence model)
- Tsuga heterophylla (Western hemlock) (Abies heterophylla): rbcL, Ribulose bisphosphate carboxylase large chain (P26964; by sequence model)
- Tupiella akineta (Green alga) (Pseudendoclonium akinetum): rbcL, Ribulose bisphosphate carboxylase large chain (Q3ZJ74; by sequence model)
- Ulmus alata (Winged elm): rbcL, Ribulose bisphosphate carboxylase large chain (Q33245; by sequence model)
- Uncarina grandidieri (Mouse trap tree) (Harpagophytum grandidieri): rbcL, Ribulose bisphosphate carboxylase large chain (P28420; by sequence model)
- Vachellia farnesiana (Sweet acacia) (Acacia farnesiana): rbcL, Ribulose bisphosphate carboxylase large chain (P93998; by sequence model)
- Valantia muralis (Wall valantia): rbcL, Ribulose bisphosphate carboxylase large chain (Q33274; by sequence model)
- Vandenboschia striata (Fern) (Trichomanes striatum): rbcL, Ribulose bisphosphate carboxylase large chain (P43229)
- Variovorax paradoxus (strain S110): cbbL, Ribulose bisphosphate carboxylase large chain (C5CPR2; by sequence model)
- Verbena bonariensis (Argentinian vervain): rbcL, Ribulose bisphosphate carboxylase large chain (P36490; by sequence model)
- Viburnum acerifolium (Mapleleaf viburnum): rbcL, Ribulose bisphosphate carboxylase large chain (P28459; by sequence model)
- Vicia faba (Broad bean) (Faba vulgaris): rbcL, Ribulose bisphosphate carboxylase large chain (P05699)
- Victoria cruziana (Santa Cruz water lily): rbcL, Ribulose bisphosphate carboxylase large chain (Q05803)
- Vigna unguiculata (Cowpea): rbcL, Ribulose bisphosphate carboxylase large chain (O62964; by sequence model)
- Vigna unguiculata subsp. unguiculata (Cowpea) (Vigna sinensis): rbcL, Ribulose bisphosphate carboxylase large chain (P27067)
- Villarsia calthifolia (Marsh flower) (Ornduffia calthifolia): rbcL, Ribulose bisphosphate carboxylase large chain (Q05994; by sequence model)
- Viola sororia (Woolly blue violet): rbcL, Ribulose bisphosphate carboxylase large chain (Q05995; by sequence model)
- Viscum album (European mistletoe): rbcL, Ribulose bisphosphate carboxylase large chain (P48718; by sequence model)
- Vitis aestivalis (Grape): rbcL, Ribulose bisphosphate carboxylase large chain (P28460; by sequence model)
- Vitis sp. (Grape): rbcL, Ribulose bisphosphate carboxylase large chain (P85085; by similarity)
- Vitis vinifera (Grape): rbcL, Ribulose bisphosphate carboxylase large chain (P56648; by sequence model)
- Watsonia angusta: rbcL, Ribulose bisphosphate carboxylase large chain (P93936; by sequence model)
- Weinmannia silvicola (Towai): rbcL, Ribulose bisphosphate carboxylase large chain (P31203)
- Welwitschia mirabilis (Tree tumbo) (Welwitschia bainesii): rbcL, Ribulose bisphosphate carboxylase large chain (P48719; by sequence model)
- Xanthobacter versatilis: cbbL, Ribulose bisphosphate carboxylase large chain (A7IGM0; by sequence model)
- Zamioculcas zamiifolia (Aroid palm) (Caladium zamiifolium): rbcL, Ribulose bisphosphate carboxylase large chain (O98681; by sequence model)
- Zea mays (Maize): rbcL, Ribulose bisphosphate carboxylase large chain (P00874; by sequence model)
- Zygnema circumcarinatum (Green alga): rbcL, Ribulose bisphosphate carboxylase large chain (Q32RQ1; by sequence model)

Literature: PMID:9988755, PMID:9882445, PMID:848758
